MIBiG BGC0001074: cosmomycin D

Organism: Streptomyces olindensis (NCBI taxon 358823)
Biosynthetic class: saccharide; PKS
Locus: JJOH01000002.1, positions 297513-339455
Annotation: completeness unknown, quality questionable.

Compounds
- cosmomycin D: C60H88N2O22, 1188.5829 Da; SMILES CC[C@@]1(O)C[C@H](O[C@H]2C[C@@H]([C@H](O[C@H]3C[C@H](O)[C@H](O[C@H]4CC[C@H](O)[C@H](C)O4)[C@H](C)O3)[C@H](C)O2)N(C)C)C2=C(O)C3=C(C(O)=C2[C@H]1O[C@H]1C[C@@H]([C@H](O[C@H]2C[C@H](O)[C@H](O[C@H]4CC[C@H](O)[C@H](C)O4)[C@H](C)O2)[C@H](C)O1)N(C)C)C(=O)C1=C(C(O)=CC=C1)C3=O; bioactivity: antibacterial, cytotoxic; database ids npatlas:NPA01627, pubchem:125715

Genes, in cluster order
- DF19_23380 (KDN80036.1): oxidoreductase. predicted role: biosynthetic, additional
- DF19_23385 (KDN80037.1): glucose-1-phosphate thymidylyltransferase. predicted role: biosynthetic, additional; domains NTP_transf_3
- DF19_23390 (KDN80038.1): actinorhodin polyketide synthase acyl carrier protein. predicted role: biosynthetic, additional; domain order ACP
- DF19_23395 (KDN80039.1): transcriptional regulator. predicted role: regulatory
- DF19_23400 (KDN80040.1): methyltransferase. predicted role: biosynthetic, additional; domains PCMT
- DF19_23405 (KDN80041.1): ester cyclase. predicted role: biosynthetic, additional; domains PF07366
- DF19_23410 (KDN80042.1): methyltransferase. predicted role: biosynthetic, additional
- DF19_23415 (KDN80043.1): alpha/beta hydrolase. predicted role: biosynthetic, additional; domains PF00561, Abhydrolase_6
- DF19_23420 (KDN80044.1): SAM-dependent methyltransferase. predicted role: biosynthetic, additional
- DF19_23425 (KDN80045.1): FAD-dependent oxidoreductase. predicted role: biosynthetic, additional; domains DAO
- DF19_23430 (KDN80046.1): oxidoreductase. predicted role: biosynthetic, additional
- DF19_23435 (KDN80047.1): hypothetical protein. predicted role: biosynthetic, additional
- DF19_23440 (KDN80048.1): glycosyl transferase. predicted role: biosynthetic; domains MGT
- DF19_23445 (KDN80049.1): lipopolysaccharide biosynthesis protein RfbH. predicted role: biosynthetic, additional; domains DegT_DnrJ_EryC1, Aminotran_5
- DF19_23450 (KDN80050.1): ketoacyl reductase. predicted role: biosynthetic, additional; domain order PKS_KR
- DF19_23455 (KDN80051.1): actinorhodin polyketide synthase. predicted role: biosynthetic, additional; domain order Polyketide_cyc2 - Polyketide_cyc2
- DF19_23460 (KDN80052.1): ketoreductase. predicted role: biosynthetic, additional; domain order PKS_KR
- DF19_23465 (KDN80053.1): hydroxylacyl-CoA dehydrogenase
- DF19_23470 (KDN80054.1): cyclase
- DF19_23475 (KDN80055.1): SAM-dependent methyltransferase. predicted role: biosynthetic, additional
- DF19_23480 (KDN80056.1): daunorubicin biosynthesis sensory transduction protein DnrJ. predicted role: biosynthetic, additional; domain order Aminotran_5
- DF19_23485 (KDN80057.1): NDP-hexose 2,3-dehydratase
- DF19_23490 (KDN80058.1): NAD-dependent epimerase. predicted role: biosynthetic, additional; domains RmlD_sub_bind
- DF19_23495 (KDN80059.1): dTDP-4-dehydrorhamnose 3,5-epimerase. predicted role: biosynthetic, additional; domains dTDP_sugar_isom
- DF19_23500 (KDN80060.1): glycosyl transferase family 28. predicted role: biosynthetic; domains MGT
- DF19_23505 (KDN80061.1): transcriptional regulator
- DF19_23510 (KDN80062.1): hypothetical protein. predicted role: biosynthetic, additional
- DF19_23520 (KDN80063.1): antibiotic biosynthesis monooxygenase
- DF19_23525 (KDN80064.1): beta-ACP synthase. predicted role: biosynthetic; domain order PKS_KS(Iterative-KS)
- DF19_23530 (KDN80065.1): beta-ketoacyl synthase. predicted role: biosynthetic; domain order PKS_KS(Iterative-KS)
- DF19_23535 (KDN80066.1): 3-oxoacyl-ACP synthase. predicted role: biosynthetic; domains ksIII
- DF19_23540 (KDN80067.1): polyketide synthase. predicted role: biosynthetic, additional; domain order PKS_AT
- DF19_23545 (KDN80068.1): cytochrome P450. predicted role: biosynthetic, additional; domains p450
- DF19_23550 (KDN80069.1): glycosyl transferase family 28. predicted role: biosynthetic; domains MGT
- DF19_23555 (KDN80070.1): dTDP-glucose 4,6-dehydratase. predicted role: biosynthetic, additional; domain order NAD_binding_4
- DF19_23560 (KDN80071.1): ABC transporter. predicted role: transport
- DF19_23565 (KDN80072.1): multidrug ABC transporter permease. predicted role: transport
- DF19_23570 (KDN80073.1): glutathione peroxidase
- DF19_23575 (KDN80074.1): daunorubicin resistance protein DrrC. predicted role: transport
- DF19_23580 (KDN80075.1): 3-ketoacyl-ACP reductase. predicted role: biosynthetic, additional; domain order PKS_KR

References: PMID 24970824